# Mallotusinic acid
KEGG compound C10235

[Properties]
- Formula: C48H32O32
- Exact mass: 1120.0877
- Mol weight: 1120.74

[Classification]
- Phytochemical compounds > Others > Tannins and galloyl derivatives > Ellagitannins

[Cross-references]
- CAS: 66421-47-4
- PubChem: 12421
- ChEBI: 6658
- KNApSAcK: C00002931
- NIKKAJI: J2.572.635I
